Glutathione metabolism in Escherichia coli ATCC 8739
Subsystem of iEC1349_Crooks, a genome-scale metabolic model of Escherichia coli ATCC 8739. It holds 1 reaction and 1 gene.
The model file names no subsystems; reactions are grouped by the subsystem or pathway that their identifiers have in BiGG, VMH, KEGG or MetaCyc, so a group may be only a fragment of its pathway.

- 2 Reduced glutathione + Hydrogen peroxide => Oxidized glutathione + 2 H2O in the cytosol. Glutathione peridoxase (EC 1.11.1.9), encoded by ECOLC_RS10325. Rhea 16833, 16836; KEGG R00274; MetaNetX MNXR100446.